Regulog: PaaR - Comamonadaceae
Species: Comamonadaceae
Database: RegPrecise 3
Biological process: Phenylacetic acid degradation
Effector: Phenylacetyl-CoA
Regulator family: TetR
Regulator type: Transcription factor
Regulation mode: repressor
Genomes: Verminephrobacter eiseniae EF01-2 (12 genes); Leptothrix cholodnii SP-6 (13 genes); Delftia acidovorans SPH-1 (15 genes); Methylibium petroleiphilum PM1 (10 genes); Variovorax paradoxus S110 (15 genes)
Most common sites: ATCTACCGCACGGTCGGTCAAT, CTTGACCGACCGGTAGGTAAAT, ATTTACCTACCGGTCGGTCAAG, ATTTACCGACCGGACGGTCAAT, ATTGACCGACCGGACGGTAGGA, ATAATCCTACCGTCCGGTCGGT

Regulated gene orthologs, most conserved first:
- paaF (Enoyl-CoA hydratase (EC 4.2.1.17)): 5 of 5 genomes (Veis_3942, Lcho_2405, Daci_0568, Mpe_A0984, Vapar_1238)
- paaY (thioesterase superfamily protein): 5 of 5 genomes (Veis_3943, Lcho_2404, Daci_0569, Mpe_A0985, Vapar_1237)
- paaK (Phenylacetate-coenzyme A ligase (EC 6.2.1.30)): 5 of 5 genomes (Veis_3944, Lcho_2403, Daci_0809, Mpe_A0986, Vapar_1236)
- paaA (Phenylacetate-CoA oxygenase, PaaA subunit): 5 of 5 genomes (Veis_3945, Lcho_3574, Daci_0810, Mpe_A0987, Vapar_1235)
- paaB (Phenylacetate-CoA oxygenase, PaaB subunit): 5 of 5 genomes (Veis_3946, Lcho_3573, Daci_0811, Mpe_A0988, Vapar_1234)
- paaC (Phenylacetate-CoA oxygenase, PaaC subunit): 5 of 5 genomes (Veis_3947, Lcho_3572, Daci_0812, Mpe_A0989, Vapar_1233)
- paaD (Phenylacetate-CoA oxygenase, PaaD subunit): 5 of 5 genomes (Veis_3948, Lcho_3571, Daci_0813, Mpe_A0990, Vapar_1232)
- paaE (Probable phenylacetic acid degradation NADH oxidoreductase paaE (EC 1.-.-.-)): 5 of 5 genomes (Veis_3949, Lcho_3569, Daci_0814, Mpe_A0991, Vapar_1231)
- paaR (Transcriptional regulator of phenylacetic acid degradation, TetR family): 5 of 5 genomes (Veis_3950, Lcho_2402, Daci_0571, Mpe_A0992, Vapar_1240)
- livK (Putative branched-chain amino acid ABC transporter, substrate-binding component): 4 of 5 genomes (Veis_3951, Lcho_2401, Daci_0572, Vapar_1230)
- livH (Putative branched-chain amino acid ABC transporter, permease component): 3 of 5 genomes (Veis_3952, Daci_0573, Vapar_1229)
- livM (Putative branched-chain amino acid ABC transporter, ATPase component): 3 of 5 genomes (Veis_3953, Daci_0574, Vapar_1228)
- paaY2 (phenylacetic acid degradation protein PaaY): 3 of 5 genomes (Lcho_2406, Mpe_A0983, Vapar_1239)
- paaZ (Aldehyde dehydrogenase (EC 1.2.1.3), PaaZ): 3 of 5 genomes (Lcho_3568, Daci_0808, Vapar_1226)
- livF (Putative branched-chain amino acid ABC transporter, permease component 2): 2 of 5 genomes (Daci_0575, Vapar_1227)
